Regulon: CopR regulon
Species: Streptococcus equi subsp. zooepidemicus MGCS10565
Database: RegPrecise 3
Biological process: Copper homeostasis
Effector: Copper ion, (Cu2+)
Regulator family: CopY
Regulator locus tag: Sez_0447
Regulog: CopR - Streptococcaceae
Regulator type: Transcription factor
Regulation mode: repressor
Size: 2 genes in 1 operons
Method: comparative genomics reconstruction; positions are relative to the first gene's start codon

Regulated operons:
Operon copR-copA
  Site: TTGTTTACAAATGTAAACAA at -65 (score 6.2)
  copR (Sez_0447): Copper transport transcriptional regulator CopR, CopY family
  copA (Sez_0448): Copper-translocating P-type ATPase (EC 3.6.3.4)
